Mechanisms of mitotic catastrophe
Targeting the Mitotic Catastrophe Signaling Pathway in Cancer. Margaret M. Mc Gee. Mediators Inflamm. 2015;2015:146282. PMC4600505, F2

Mechanisms of mitotic catastrophe. (a) Cells with an abrogated G2 checkpoint will enter mitosis prematurely in the presence of damaged DNA and undergo segregation defects leading to mitotic catastrophe. (b) Cells with defects in mitotic apparatus and/or machinery required for faithful chromosome segregation fail to satisfy the spindle assembly checkpoint (SAC) and undergo prolonged mitotic arrest and mitotic catastrophe. (c) Cytokinesis defects that occur after anaphase will lead to a tetraploid progeny that will undergo mitotic catastrophe in the next M-phase. (d). Following activation of mitotic catastrophe, cells arrested in mitosis have three fates; they will undergo death in mitosis in the presence of cyclin B, or cyclin B levels will gradually fall allowing the cells to undergo slippage and exit mitosis where they subsequently undergo death in G1. Alternatively, cells can undergo senescence following slippage.
